Relations of Homo sapiens HCN2 in Comparative Toxicogenomics Database, through Pathway Commons
Gene-to-gene relations here were derived automatically, often by joining two papers through a shared chemical. They need not mean that one gene acts on the other.

HCN2 has its expression controlled by TGFB1 [PMID 30165855].
HCN2 is affected by 17beta-estradiol [PMID 23019147, 30165855]; N(alpha)-methyl-L-tryptophan [PMID 31054353]; N-methyl-4-phenylpyridinium [PMID 24810058]; S-(1,2-dichlorovinyl)-L-cysteine [PMID 35811015]; aflatoxin B1 [PMID 30157460]; aristolochic acid A [PMID 33212167]; benzo[a]pyrene [PMID 20106945, 22228805, 27901495]; bisphenol A [PMID 31601247]; butanal [PMID 26079696]; casticin [PMID 27862857]; chloroform [PMID 22024336]; cocaine [PMID 18000554]; cyclosporin A [PMID 27989131]; cypermethrin [PMID 36063984]; doxorubicin [PMID 25529476]; genistein [PMID 23019147]; lead(0) [PMID 28903495]; lipopolysaccharide [PMID 35811015]; rotenone [PMID 32178731]; sunitinib [PMID 31533062]; urethane [PMID 28818685]; valproic acid [PMID 29154799].